L-histidine biosynthesis in Xylella fastidiosa (strain M12)

Class: Amino-acid biosynthesis

Sub-pathway: L-histidine from 5-phospho-alpha-D-ribose 1-diphosphate
Step 1 of 9: ATP phosphoribosyltransferase, gene hisG (Xfasm12_1420), UniProt B0U3B4, EC 2.4.2.17
  1-(5-phospho-beta-D-ribosyl)-ATP + diphosphate = 5-phospho-alpha-D-ribose 1-diphosphate + ATP [RHEA:18473]
  Cofactors: Mg(2+)
  Regulation: Feedback inhibited by histidine.
  Location: Cytoplasm
  Evidence for the pathway: by sequence model
Step 4 of 9: 1-(5-phosphoribosyl)-5-[(5-phosphoribosylamino)methylideneamino] imidazole-4-carboxamide isomerase, gene hisA (Xfasm12_1415), UniProt B0U3A9, EC 5.3.1.16
  1-(5-phospho-beta-D-ribosyl)-5-[(5-phospho-beta-D-ribosylamino)methylideneamino]imidazole-4-carboxamide = 5-[(5-phospho-1-deoxy-D-ribulos-1-ylimino)methylamino]-1-(5-phospho-beta-D-ribosyl)imidazole-4-carboxamide [RHEA:15469]
  Location: Cytoplasm
  Evidence for the pathway: by sequence model
Step 5 of 9: Imidazole glycerol phosphate synthase subunit HisF, gene hisF (Xfasm12_1414), UniProt B0U3A8, EC 4.3.2.10
  5-[(5-phospho-1-deoxy-D-ribulos-1-ylimino)methylamino]-1-(5-phospho-beta-D-ribosyl)imidazole-4-carboxamide + L-glutamine = D-erythro-1-(imidazol-4-yl)glycerol 3-phosphate + 5-amino-1-(5-phospho-beta-D-ribosyl)imidazole-4-carboxamide + L-glutamate + H(+) [RHEA:24793]
  Location: Cytoplasm
  Function: IGPS catalyzes the conversion of PRFAR and glutamine to IGP, AICAR and glutamate. The HisF subunit catalyzes the cyclization activity that produces IGP and AICAR from PRFAR using the ammonia provided by the HisH subunit.
  Evidence for the pathway: by sequence model
Step 6 of 9: Histidine biosynthesis bifunctional protein HisB, gene hisB (Xfasm12_1417), UniProt B0U3B1, EC 3.1.3.15, 4.2.1.19
  D-erythro-1-(imidazol-4-yl)glycerol 3-phosphate = 3-(imidazol-4-yl)-2-oxopropyl phosphate + H2O [RHEA:11040]
  L-histidinol phosphate + H2O = L-histidinol + phosphate [RHEA:14465]
  Cofactors: Mg(2+)
  Location: Cytoplasm
  Evidence for the pathway: by sequence model
Step 7 of 9: Histidinol-phosphate aminotransferase, gene hisC (Xfasm12_1418), UniProt B0U3B2, EC 2.6.1.9
  L-histidinol phosphate + 2-oxoglutarate = 3-(imidazol-4-yl)-2-oxopropyl phosphate + L-glutamate [RHEA:23744]
  Cofactors: pyridoxal 5'-phosphate
  Evidence for the pathway: by sequence model
Step 8 of 9: Histidine biosynthesis bifunctional protein HisB, gene hisB (Xfasm12_1417), UniProt B0U3B1, EC 3.1.3.15, 4.2.1.19
  D-erythro-1-(imidazol-4-yl)glycerol 3-phosphate = 3-(imidazol-4-yl)-2-oxopropyl phosphate + H2O [RHEA:11040]
  L-histidinol phosphate + H2O = L-histidinol + phosphate [RHEA:14465]
  Cofactors: Mg(2+)
  Location: Cytoplasm
  Evidence for the pathway: by sequence model
